Organism: Homo sapiens

Regulation collected from pathway and interaction resources:
AR (Androgen receptor) regulates transcription of [this gene product] [HTRIdb; PMID 20610535]
Binding partners, no direction known: DRD3 [HPRD, Lit-BM-17; PMID 14499480]

Intercellular roles and location: intracellular, plasma membrane, transmembrane

Target: CLIC6
Identifier: Q96NY7
Protein name: Chloride intracellular channel protein 6